Candidate Homo sapiens genes, from OCR of the figure and alias matching: BAX, BCL2, KEAP1

Caption: A proposed signaling pathway involved in RSV against ZEA-induced oxidative stress (OS) and apoptosis in TM4 cells. The schematic diagram shows that RSV induces Nrf2-mediated cytoprotective protein via activation of the PI3K/Akt signaling pathway, which protects against OS of TM4 cells. ZEA induces ROS generation results in cell apoptosis. Meanwhile, RSV activates Nrf2/HO-1 through the PI3K/Akt pathway. Activation of Nrf2/HO-1 protects against ZEA-induced apoptosis. Green arrows indicate stimulation, and red bars indicate inhibition.
Paper: Role of PI3K/Akt-Mediated Nrf2/HO-1 Signaling Pathway in Resveratrol Alleviation of Zearalenone-Induced Oxidative Stress and Apoptosis in TM4 Cells. Wenlin Xu, et al. Toxins (Basel). 2022 Nov;14(11):733. PMC9694162, F6
Pathway figure: PI3K/Akt-Mediated Nrf2/HO-1 Signaling Pathway in Resveratrol Alleviation of Zearalenone-Induced Oxidative Stress and Apoptosis in TM4 Cells
